Calm1: innate immunity interactions
Curated in InnateDB. Organism: Mus musculus.

Calm1 interacts with Cebpb (physical association). anti bait coimmunoprecipitation, liver, PMID 20498378
Calm1 interacts with Nos1 (physical association). coimmunoprecipitation, blood vessel, PMID 18635601